Regulated entity: CTH
Type: protein
Organism: Homo sapiens
Identifier: P32929
Protein name: Cystathionine gamma-lyase

Curated causal relations that act on it:
- AMPK (complex: PRKAB2, PRKAG1, PRKAA2, PRKAA1, PRKAG3, PRKAG2, PRKAB1) up-regulates the activity of CTH by phosphorylation at Thr355 (AELPAIMtHASVLKN), Ser346 (ESLGGFEsLAELPAI).
  Evidence (PMID 37922764; Homo sapiens, HEK-293 cell): Here we define an important mechanism of increased persulfide and polysulfide production involving cystathionine gamma lyase (CSE) phosphorylation at serine 346 and threonine 355 in a substrate specific manner, under acute hypoxic conditions. Hypoxic phosphorylation of CSE occurs in an AMP kinase dependent manner increasing enzyme activity involving unique inter- and intramolecular interactions within the tetramer.
- PRKG2 (cGMP-dependent protein kinase 2) down-regulates the activity of CTH by phosphorylation at Ser377 (SDTLIRLsVGLEDEE).
  Evidence (PMID 25900831): CO stimulated protein kinase G (PKG)-dependent phosphorylation of Ser(377) of CSE, inhibiting the production of H2S.